Organism: Bacillus mycoides (strain KBAB4) (Bacillus weihenstephanensis)

Member: Phospho-N-acetylmuramoyl-pentapeptide-transferase, gene mraY (BcerKBAB4_3740), UniProt A9VU75, EC 2.7.8.13
  UDP-N-acetyl-alpha-D-muramoyl-L-alanyl-gamma-D-glutamyl-meso-2,6-diaminopimeloyl-D-alanyl-D-alanine + di-trans,octa-cis-undecaprenyl phosphate = di-trans,octa-cis-undecaprenyl diphospho-N-acetyl-alpha-D-muramoyl-L-alanyl-D-glutamyl-meso-2,6-diaminopimeloyl-D-alanyl-D-alanine + UMP [RHEA:28386]
  Cofactors: Mg(2+)
  Location: Cell membrane; Multi-pass membrane protein
  Function: Catalyzes the initial step of the lipid cycle reactions in the biosynthesis of the cell wall peptidoglycan: transfers peptidoglycan precursor phospho-MurNAc-pentapeptide from UDP-MurNAc-pentapeptide onto the lipid carrier undecaprenyl phosphate, yielding undecaprenyl-pyrophosphoryl-MurNAc-pentapeptide, known as lipid I.
  Evidence for the pathway: by sequence model
Member: UDP-N-acetylmuramate--L-alanine ligase, gene murC (BcerKBAB4_4518), UniProt A9VKJ7, EC 6.3.2.8
  UDP-N-acetyl-alpha-D-muramate + L-alanine + ATP = UDP-N-acetyl-alpha-D-muramoyl-L-alanine + ADP + phosphate + H(+) [RHEA:23372]
  Location: Cytoplasm
  Function: Cell wall formation.
  Evidence for the pathway: by sequence model
Member: UDP-N-acetylmuramoylalanine--D-glutamate ligase, gene murD (BcerKBAB4_3739), UniProt A9VU74, EC 6.3.2.9
  UDP-N-acetyl-alpha-D-muramoyl-L-alanine + D-glutamate + ATP = UDP-N-acetyl-alpha-D-muramoyl-L-alanyl-D-glutamate + ADP + phosphate + H(+) [RHEA:16429]
  Location: Cytoplasm
  Evidence for the pathway: by sequence model

Pathway: peptidoglycan biosynthesis (cell wall biogenesis) in Bacillus mycoides (strain KBAB4) (Bacillus weihenstephanensis).
